Possible Homo sapiens genes, matched automatically to the figure's text: HCAR1, VEGFA, FNDC5, BDNF
Possible Mus musculus genes, matched automatically to the figure's text: Hcar1, Vegfa, Fndc5, Bdnf

Caption: The possible mechanisms of lactate in exercise-induced positive effects on neuroplasticity and cerebrovascular plasticity. Exercise causes muscles to produce lactate, which is then released into the blood and passes through the BBB through different MCTs into the brain parenchyma. Meanwhile, astrocytes may also release lactate during exercise to supply the neural network in response to activated neurons. At the BBB of the microvasculature, lactate binds to HCAR1 to activate it and induces increased VEGF-A expression in the hippocampal dentate gyrus (DG), angiogenesis, and neurogenesis of SVZ through an unidentified pathway. In hippocampal neurons, lactate is transported across the membrane by MCT, activating the SIRT1/PGC1-α/FNDC5/BDNF pathway through an unknown pathway, thereby improving neural plasticity.
Paper: Lactate as Potential Mediators for Exercise-Induced Positive Effects on Neuroplasticity and Cerebrovascular Plasticity. Zhihai Huang, et al. Front Physiol. 2021;12:656455. PMC8287254, F1
Pathway figure: Lactate as Potential Mediators for Exercise-Induced Positive Effects on Neuroplasticity and Cerebrovascular Plasticity
